Palmatine biosynthesis in Coptis japonica (Japanese goldthread)

Class: Alkaloid biosynthesis

Sub-pathway: palmatine from columbamine
Step 1 of 1: Columbamine O-methyltransferase, UniProt Q8H9A8, EC 2.1.1.118, 2.1.1.89
  columbamine + S-adenosyl-L-methionine = palmatine + S-adenosyl-L-homocysteine + H(+) [RHEA:15373] PMID:12423366
  (S)-tetrahydrocolumbamine + S-adenosyl-L-methionine = (S)-tetrahydropalmatine + S-adenosyl-L-homocysteine + H(+) [RHEA:22536] PMID:12423366
  Function: Catalyzes the conversion of tetrahydrocolumbamine to (S)-tetrahydropalmatine and of columbamine to palmatine, an isoquinoline alkaloid.
